Particulate Matter
Oryctolagus cuniculus, Comparative Toxicogenomics Database, MeSH D052638

Particulate Matter results in increased expression of mRNA:
- CCL2, IL1B, TNF (PMID 19505525)

Particulate Matter results in increased activity of protein:
- MMP9 (PMID 19505525)

Interactions in context:
- Glucose promotes the reaction [Particulate Matter results in increased expression of CCL2 mRNA] (PMID 19505525)
- Glucose promotes the reaction [Particulate Matter results in increased expression of IL1B mRNA] (PMID 19505525)
- Glucose promotes the reaction [Particulate Matter results in increased activity of MMP9 protein] (PMID 19505525)
- Glucose promotes the reaction [Particulate Matter results in increased expression of TNF mRNA] (PMID 19505525)
